AMP biosynthesis via de novo pathway in Nautilia profundicola (strain ATCC BAA-1463 / DSM 18972 / AmH)

Class: Purine metabolism

Sub-pathway: AMP from IMP
Step 1 of 2: Adenylosuccinate synthetase, gene purA (NAMH_1682), UniProt B9L6S4, EC 6.3.4.4
  IMP + L-aspartate + GTP = N(6)-(1,2-dicarboxyethyl)-AMP + GDP + phosphate + 2 H(+) [RHEA:15753]
  Cofactors: Mg(2+)
  Location: Cytoplasm
  Evidence for the pathway: by sequence model
